# Isogloboside Fuc(Gal)Gal-iGb4Cer

SwissLipids class SLM:000758325.
Synonyms: alpha-L-Fuc-(1->2)-[alpha-D-Gal-(1->3)]-beta-D-Gal-(1->3)-beta-D-GalNAc-(1->3)-alpha-D-Gal-(1->3)-beta-D-Gal-(1->4)-beta-D-Glc-(1<->1')-ceramide
Parent class: Isogloboside
Formula: C48H80N2O37R2
SMILES: O([C@@H]1[C@H](O[C@@H](OC[C@@H]([C@@H](*)O)NC(*)=O)[C@@H]([C@H]1O)O)CO)[C@H]2[C@@H]([C@H]([C@H]([C@H](O2)CO)O)O[C@@H]3[C@@H]([C@H]([C@H]([C@H](O3)CO)O)O[C@H]4[C@@H]([C@H]([C@H]([C@H](O4)CO)O)O[C@H]5[C@@H]([C@H]([C@H]([C@H](O5)CO)O)O[C@@H]6[C@@H]([C@H]([C@H]([C@H](O6)CO)O)O)O)O[C@@H]7O[C@H]([C@H]([C@H]([C@@H]7O)O)O)C)NC(=O)C)O)O
ChEBI: CHEBI:141105
Subclasses: Isogloboside Fuc(Gal)Gal-iGb4Cer (d18:0); Isogloboside Fuc(Gal)Gal-iGb4Cer (d18:1(4E)); Isogloboside Fuc(Gal)Gal-iGb4Cer (t18:0)